Caption: Causal pathway diagrams of LINC (Leveraging Informatics for MASLD Care) implementation strategies developed from lessons learned from failed implementation in weight management context. Figure A is for electronic medical record (EMR)-integrated clinical decision support and reminder, Figure B clinical champion, and Figure C provider education. The blue is the components of the stem based on causal logic in planning LINC. Purple are proximal outcomes identified during the pilot. Green are the leaves added based on post-implementation evaluation in the weight management clinic, including from qualitative interviews and additional insights from team debrief. The distal outcome is adoption of MASLD risk stratification, defined as ordering of vibration-controlled transient elastography (VCTE) or hepatology referral
Paper: Failing to Succeed: Advancing Mechanistic Understanding of Implementation Strategies Through Retrospective and Prospective Use of Causal Pathway Diagrams. Kirsten Austad, et al. Res Sq. 2025 Sep 23;7(NA). PMC12486080, F2
Pathway figure: Causal pathway diagrams of LINC (Leveraging Informatics for MASLD Care) implementation strategies developed from lessons learned from failed implementation in weight management context
